Plk3 (MGI:MGI:109604)
Organism: Mus musculus
Type: Gene Ontology causal activity model

Other statements:
- Plk3 (located in chromatin) [direct assay: PMID 22854038]